Chondroitin sulfate biosynthetic process 1, chondroitin 6-sulfate proteoglycans (Mouse)
GO-CAM causal activity model. Organism: Mus musculus.
Sourced from: gomodel:R-HSA-2022870
Gene products: Chpf, Chpf2, Chst3, Chst7, Chsy1, Chsy3, Csgalnact1, Csgalnact2

Activities:
1. glucuronosyl-N-acetylgalactosaminyl-proteoglycan 4-beta-N-acetylgalactosaminyltransferase activity, enabled by Csgalnact1 [PMID 17145758, PMID 25568321, PMID 29287114]
   occurs in: Golgi apparatus [PMID 6781479]
   part of: chondroitin sulfate proteoglycan biosynthetic process (occurs in Golgi apparatus) [PMID 17145758, PMID 25568321, PMID 29287114]
   provides input for step 7 (Chsy1 N-acetylgalactosaminyl-proteoglycan 3-beta-glucuronosyltransferase activity); step 5 (Chpf N-acetylgalactosaminyl-proteoglycan 3-beta-glucuronosyltransferase activity); step 4 (Chpf2 N-acetylgalactosaminyl-proteoglycan 3-beta-glucuronosyltransferase activity); step 3 (Chsy3 N-acetylgalactosaminyl-proteoglycan 3-beta-glucuronosyltransferase activity)

2. glucuronosyl-N-acetylgalactosaminyl-proteoglycan 4-beta-N-acetylgalactosaminyltransferase activity, enabled by Csgalnact2 [PMID 25568321, PMID 29287114]
   occurs in: Golgi apparatus [PMID 6781479]
   part of: chondroitin sulfate proteoglycan biosynthetic process (occurs in Golgi apparatus) [PMID 25568321]
   provides input for step 7 (Chsy1 N-acetylgalactosaminyl-proteoglycan 3-beta-glucuronosyltransferase activity); step 5 (Chpf N-acetylgalactosaminyl-proteoglycan 3-beta-glucuronosyltransferase activity); step 4 (Chpf2 N-acetylgalactosaminyl-proteoglycan 3-beta-glucuronosyltransferase activity); step 3 (Chsy3 N-acetylgalactosaminyl-proteoglycan 3-beta-glucuronosyltransferase activity)

3. N-acetylgalactosaminyl-proteoglycan 3-beta-glucuronosyltransferase activity, enabled by Chsy3 [PMID 17253960]
   occurs in: Golgi apparatus [PMID 6781479]
   part of: chondroitin sulfate proteoglycan biosynthetic process (occurs in Golgi apparatus) [PMID 17253960]
   provides input for step 6 (Chsy1 glucuronosyl-N-acetylgalactosaminyl-proteoglycan 4-beta-N-acetylgalactosaminyltransferase activity); step 9 (Chpf glucuronosyl-N-acetylgalactosaminyl-proteoglycan 4-beta-N-acetylgalactosaminyltransferase activity)

4. N-acetylgalactosaminyl-proteoglycan 3-beta-glucuronosyltransferase activity, enabled by Chpf2 [PMID 18316376]
   occurs in: Golgi apparatus [PMID 18316376]
   part of: chondroitin sulfate proteoglycan biosynthetic process (occurs in Golgi apparatus) [PMID 18316376]
   provides input for step 6 (Chsy1 glucuronosyl-N-acetylgalactosaminyl-proteoglycan 4-beta-N-acetylgalactosaminyltransferase activity); step 9 (Chpf glucuronosyl-N-acetylgalactosaminyl-proteoglycan 4-beta-N-acetylgalactosaminyltransferase activity); step 8 (Chsy3 glucuronosyl-N-acetylgalactosaminyl-proteoglycan 4-beta-N-acetylgalactosaminyltransferase activity)

5. N-acetylgalactosaminyl-proteoglycan 3-beta-glucuronosyltransferase activity, enabled by Chpf [PMID 17253960, PMID 22952769]
   occurs in: Golgi apparatus [PMID 6781479]
   part of: chondroitin sulfate proteoglycan biosynthetic process (occurs in Golgi apparatus) [PMID 17253960, PMID 22952769]
   provides input for step 6 (Chsy1 glucuronosyl-N-acetylgalactosaminyl-proteoglycan 4-beta-N-acetylgalactosaminyltransferase activity); step 8 (Chsy3 glucuronosyl-N-acetylgalactosaminyl-proteoglycan 4-beta-N-acetylgalactosaminyltransferase activity)

6. glucuronosyl-N-acetylgalactosaminyl-proteoglycan 4-beta-N-acetylgalactosaminyltransferase activity, enabled by Chsy1 [PMID 22952769]
   occurs in: Golgi apparatus [PMID 6781479]
   part of: chondroitin sulfate proteoglycan biosynthetic process (occurs in Golgi apparatus) [PMID 22952769]
   provides input for step 11 (Chst3 chondroitin 6-sulfotransferase activity); step 10 (Chst7 chondroitin 6-sulfotransferase activity)

7. N-acetylgalactosaminyl-proteoglycan 3-beta-glucuronosyltransferase activity, enabled by Chsy1 [PMID 22952769]
   occurs in: Golgi apparatus [PMID 6781479]
   part of: chondroitin sulfate proteoglycan biosynthetic process (occurs in Golgi apparatus) [PMID 22952769]
   provides input for step 9 (Chpf glucuronosyl-N-acetylgalactosaminyl-proteoglycan 4-beta-N-acetylgalactosaminyltransferase activity); step 8 (Chsy3 glucuronosyl-N-acetylgalactosaminyl-proteoglycan 4-beta-N-acetylgalactosaminyltransferase activity)

8. glucuronosyl-N-acetylgalactosaminyl-proteoglycan 4-beta-N-acetylgalactosaminyltransferase activity, enabled by Chsy3 [PMID 17253960]
   occurs in: Golgi apparatus [PMID 6781479]
   part of: chondroitin sulfate proteoglycan biosynthetic process (occurs in Golgi apparatus) [PMID 17253960]
   provides input for step 11 (Chst3 chondroitin 6-sulfotransferase activity); step 10 (Chst7 chondroitin 6-sulfotransferase activity)

9. glucuronosyl-N-acetylgalactosaminyl-proteoglycan 4-beta-N-acetylgalactosaminyltransferase activity, enabled by Chpf [PMID 17253960, PMID 22952769]
   occurs in: Golgi apparatus [PMID 6781479]
   part of: chondroitin sulfate proteoglycan biosynthetic process (occurs in Golgi apparatus) [PMID 17253960, PMID 22952769]
   provides input for step 11 (Chst3 chondroitin 6-sulfotransferase activity); step 10 (Chst7 chondroitin 6-sulfotransferase activity)

10. chondroitin 6-sulfotransferase activity, enabled by Chst7 [PMID 10781596, PMID 10913333]
   occurs in: Golgi apparatus [PMID 6781479]
   output: chondroitin sulfate proteoglycan [PMID 9597547]
   part of: chondroitin sulfate proteoglycan biosynthetic process (occurs in Golgi apparatus) [PMID 10781596]

11. chondroitin 6-sulfotransferase activity, enabled by Chst3 [PMID 9597547]
   occurs in: Golgi apparatus [PMID 6781479]
   output: chondroitin sulfate proteoglycan [PMID 9597547]
   part of: chondroitin sulfate proteoglycan biosynthetic process (occurs in Golgi apparatus) [PMID 9597547]
Other statements:
- secretion (part of chondroitin sulfate proteoglycan biosynthetic process (occurs in Golgi apparatus); primary input chondroitin sulfate proteoglycan)